RHEA:20513: arylmalonate decarboxylase

Enzyme classification: EC 4.1.1.76, arylmalonate decarboxylase
Equation: 2-aryl-2-methylmalonate + H(+) = 2-arylpropionate + CO2
Left side:
- 2-aryl-2-methylmalonate [aryl(methyl)malonate(2−)]: CHEBI:57542; formula C4H3O4R, charge -2; SMILES [1*]C(C)(C(=O)[O-])C(=O)[O-]
- H(+) [hydron]: CHEBI:15378; formula H, charge 1; SMILES [H+]
Right side:
- 2-arylpropionate: CHEBI:57738; formula C3H4O2R, charge -1; SMILES [1*]C(C)C(=O)[O-]
- CO2 [carbon dioxide]: CHEBI:16526; formula CO2, charge 0; SMILES O=C=O
Reaction SMILES (left to right): [1*]C(C)(C(=O)[O-])C(=O)[O-].[H+]>>[1*]C(C)C(=O)[O-].O=C=O
Status: approved, chemically balanced.
Gene Ontology function: GO:0047436 arylmalonate decarboxylase activity
Cross-references: MetaCyc 4.1.1.76-RXN; KEGG R05173

Enzymes curated in Swiss-Prot (1 proteins, 1 organisms):
- Bordetella bronchiseptica (Alcaligenes bronchisepticus): Arylmalonate decarboxylase (Q05115)

Literature: PMID:1369144
